# TBC1 domain family member 25
KEGG ortholog K24799
Symbol: TBC1D25

[Functional classification]
  KEGG Orthology (KO) > Brite Hierarchies > Protein families: genetic information processing > Membrane trafficking
  Membrane trafficking > Others > Specific organelles associated proteins > Auto phagosome

[Genes in model organisms]
  Homo sapiens (human): TBC1D25
  Mus musculus (house mouse): Tbc1d25
  Drosophila melanogaster (fruit fly): CG8155
  Rattus norvegicus (rat): Tbc1d25
  Danio rerio (zebrafish): tbc1d25

[Cross-references]
  GO: 0005096 0017137

[References]
  Itoh T et al. OATL1, a novel autophagosome-resident Rab33B-GAP, regulates autophagosomal maturation. J Cell Biol 192:839-53 (2011) doi:10.1083/jcb.201008107
